Reaction: PMF [side 1] + L-valine [side 2] = PMF [side 2] + L-valine [side 1]
Mass and charge balanced. Transport between compartments.
Compounds:
- PMF (MNXM01; mnx:PMF), H, charge 1, SMILES [H+]
- L-valine (MNXM199; chebi:57762), C5H11NO2, charge 0, SMILES CC(C)[C@H]([NH3+])C(=O)[O-]

The same reaction in each source database:
- BiGG: H+ [cytosol] + L-Valine [periplasm] = L-Valine [cytosol] + H+ [periplasm]
- MetaCyc: L-valine [inside] + H+ [outside] <=> L-valine [outside] + H+ [inside]
- Rhea: L-valine(in) + H(+)(out) = L-valine(out) + H(+)(in)
- ModelSEED: H+ [outside] + L-Valine [inside] = H+ [inside] + L-Valine [outside]

Names: L-valine transport out via proton antiport (periplasm); L-valine:proton antiport

Source identifiers: BiGG VALt3pp, MetaCyc TRANS-RXN-282, Rhea 73291, ModelSEED rxn44043
MetaNetX MNXR123969
